Organism: Homo sapiens
Type: enzyme
EC: 3.4.19.12
Location: Cytoplasmic
General function: Involved in ubiquitin thiolesterase activity
Specific function: Protease that degrades 'Lys-48'-linked polyubiquitin chains. Protects target proteins against proteasomal degradation. Protects APC and human papillomavirus type 16 protein E6 against degradation via the ubiquitin proteasome pathway
Domains: UCH (PF00443), DUF1055 (PF06337)

Associated metabolites:
Water; TGF-beta

Gene Ontology:
Function: ubiquitin thiolesterase activity; thiolester hydrolase activity; hydrolase activity; catalytic activity; hydrolase activity, acting on ester bonds
Process: cellular macromolecule catabolic process; modification-dependent macromolecule catabolic process; modification-dependent protein catabolic process; ubiquitin-dependent protein catabolic process; macromolecule catabolic process; catabolic process; metabolic process

References:
PMID 18669648, PMID 19690332, PMID 19413330, PMID 16964243, PMID 12168954, PMID 9628581, PMID 10444327, PMID 12532266, PMID 16005295, PMID 19576224, PMID 19553310, PMID 16298993

Protein: Ubiquitin carboxyl-terminal hydrolase 15 (gene USP15, UniProt Q9Y4E8, HMDBP10137, locus 12q14); also called Deubiquitinating enzyme 15, Ubiquitin thiolesterase 15, Ubiquitin-specific-processing protease 15, Unph-2, Unph4